Pathway figure: F igure  5.—
Paper: The Fission Yeast Rad32(Mre11)–Rad50–Nbs1 Complex Acts Both Upstream and Downstream of Checkpoint Signaling in the S-Phase DNA Damage Checkpoint. Nicholas Willis, et al. Genetics. 2010 Apr;184(4):887-897. PMC2865925, F5

Caption: The genetic structure of the S-phase DNA damage pathway and a model for its function. (A) The placement of MRN in the epistasis relationship of the genes involved in checkpoint-dependent slowing of replication (). The mus81Δ rhp51Δ double mutant has the same slowing-defective phenotype as mus81Δ, thus mus81Δ is epistatic to rhp51Δ. Likewise, the rqh1Δ rhp51Δ double mutant has the same slowing-proficient phenotype as rhp51Δ, thus rhp51Δ is epistatic to rqh1Δ. The analysis in this article places the MRN mutations in epistasis group III with rqh1Δ and sfr1Δ. However, the additive nature of the sfr1Δ and nbs1Δ phenotypes allow us to subdivide the group into subgroups IIIA and IIIB. (B) A model for the checkpoint-dependent regulation of replication slowing. Cds1 induces Mus81-dependent slowing. However, this slowing requires Rhp51-dependent recombination be held in check by a combination of MRN, Sfr1, and Rqh1.
